Grade-dependent metabolic reprogramming in kidney cancer revealed by combined proteomics and metabolomics analysis
Grade-dependent metabolic reprogramming in kidney cancer revealed by combined proteomics and metabolomics analysis. Hiromi I. Wettersten, et al. Cancer Res. ;75(12):2541-2552. PMC4470795, F1

Combined proteomics and metabolomics data of human RCC tissue was overlayed onto a stylized KEGG-based pathway diagram. Green, metabolite; orange, enzyme; black dot arrow, metabolism; red arrow, upregulated pathway; blue arrow, downregulated pathway; G6P, glucose-6-phosphate; PEP, F6P, fructose 6-phosphate; phosphoenolpyruvate; OAA, oxaloacetate; GPI, glucose-6-phosphate isomerase; ALDOB, aldolase B; TPI1, triosephosphate isomerase 1; GAPDH, glyceraldehyde-3-phosphate dehydrogenase; PGK1, phosphoglycerate kinase 1; ENO, enolase; PKM, pyruvate kinase; PC, pyruvate carboxylase; AKR1A1, aldo-keto reductase family 1, member A1; LDH, lactate dehydrogenase.

Possible Homo sapiens genes, matched automatically to the figure's text: GPI, ALDOB, TPI1, GAPDH, PGK1, ENO2, ENO1, PC, LDHA, LDHB
